MNXR178645: TRANS-RXN-165.cp

Reaction: aldehydo-D-mannose (MNXM1105806) [side 1] + phosphoenolpyruvate (MNXM73) [side 2] = alpha-D-mannose 6-phosphate (MNXM1364108) [side 2] + pyruvate (MNXM23) [side 2]
Mass and charge balanced. Transport between compartments.
Compounds:
- aldehydo-D-mannose (MNXM1105806; chebi:37675), C6H12O6, charge 0, SMILES O=C[C@@H](O)[C@@H](O)[C@H](O)[C@H](O)CO
- phosphoenolpyruvate (MNXM73; chebi:58702), C3H2O6P, charge -3, SMILES C=C(OP(=O)([O-])[O-])C(=O)[O-]
- alpha-D-mannose 6-phosphate (MNXM1364108; chebi:60332), C6H11O9P, charge -2, SMILES O=P([O-])([O-])OC[C@H]1O[C@H](O)[C@@H](O)[C@@H](O)[C@@H]1O
- pyruvate (MNXM23; chebi:15361), C3H3O3, charge -1, SMILES CC(=O)C(=O)[O-]

The same reaction in each source database:
- ModelSEED rxn29069 (TRANS-RXN-165.cp): Phosphoenolpyruvate [inside] + MANNOSE [outside] = Pyruvate [inside] + D-mannose-6-phosphate [inside]
